RHEA:47944: geranyl diphosphate phosphohydrolase

Enzyme classification: EC 3.6.1.68, geranyl diphosphate phosphohydrolase
Equation: (2E)-geranyl diphosphate + H2O = (2E)-geranyl phosphate + phosphate + H(+)
Left side:
- (2E)-geranyl diphosphate [geranyl diphosphate(3−)]: CHEBI:58057; formula C10H17O7P2, charge -3; SMILES CC(C)=CCC/C(C)=C/COP(=O)([O-])OP(=O)([O-])[O-]
- H2O [water]: CHEBI:15377; formula H2O, charge 0; SMILES O
Right side:
- (2E)-geranyl phosphate [geranyl phosphate(2−)]: CHEBI:88107; formula C10H17O4P, charge -2; SMILES CC(C)=CCC/C(C)=C/COP(=O)([O-])[O-]
- phosphate [hydrogenphosphate]: CHEBI:43474; formula HO4P, charge -2; SMILES O=P([O-])([O-])O
- H(+) [hydron]: CHEBI:15378; formula H, charge 1; SMILES [H+]
Reaction SMILES (left to right): CC(C)=CCC/C(C)=C/COP(=O)([O-])OP(=O)([O-])[O-].[H]O[H]>>CC(C)=CCC/C(C)=C/COP(=O)([O-])[O-].O=P([O-])([O-])O.[H+]
Status: approved, chemically balanced.
Cross-references: MetaCyc RXN-17104; KEGG R11551

Enzymes curated in Swiss-Prot (13 proteins, 7 organisms):
- Homo sapiens (Human): NUDT18, 8-oxo-dGDP phosphatase NUDT18 (Q6ZVK8; physiological direction left-to-right; experimental; PMID:38944687); PLPP6, Polyisoprenoid diphosphate/phosphate phosphohydrolase PLPP6 (Q8IY26; physiological direction left-to-right; experimental; PMID:20110354); NUDT15, Nucleotide triphosphate diphosphatase NUDT15 (Q9NV35; physiological direction left-to-right; experimental; PMID:38944687)
- Methanosarcina mazei (strain ATCC BAA-159 / DSM 3647 / Goe1 / Go1 / JCM 11833 / OCM 88) (Methanosarcina frisia): MM_2582, Prenyl-diphosphate phosphatase (Q8PTX6; physiological direction left-to-right; experimental; PMID:34864834)
- Rosa hybrid cultivar: NUDIX1, Geranyl diphosphate phosphohydrolase (M4I1C6; experimental; PMID:26138978)
- Bos taurus (Bovine): PLPP6, Polyisoprenoid diphosphate/phosphate phosphohydrolase PLPP6 (Q58DI5; physiological direction left-to-right; by similarity)
- Danio rerio (Zebrafish) (Brachydanio rerio): nudt18, 8-oxo-dGDP phosphatase NUDT18 (Q568Q0; physiological direction left-to-right; by similarity); plpp6, Polyisoprenoid diphosphate/phosphate phosphohydrolase PLPP6 (Q5TZ07; physiological direction left-to-right; by similarity)
- Mus musculus (Mouse): Nudt18, 8-oxo-dGDP phosphatase NUDT18 (Q3U2V3; physiological direction left-to-right; by similarity); Nudt15, Nucleotide triphosphate diphosphatase NUDT15 (Q8BG93; physiological direction left-to-right; by similarity); Plpp6, Polyisoprenoid diphosphate/phosphate phosphohydrolase PLPP6 (Q9D4F2; physiological direction left-to-right; by similarity)
- Rattus norvegicus (Rat): Nudt18, 8-oxo-dGDP phosphatase NUDT18 (Q641Y7; physiological direction left-to-right; by similarity); Plpp6, Polyisoprenoid diphosphate/phosphate phosphohydrolase PLPP6 (Q66H88; physiological direction left-to-right; by similarity)

Literature: PMID:38944687, PMID:34864834, PMID:26138978, PMID:20110354
